Kinetic measurements of one enzymatic reaction
Rattus norvegicus: protein-S-isoprenylcysteine O-methyltransferase (EC 2.1.1.100).
  forward direction; pH 7.6, 37 °C; concentration(unknown compound) 2.1 mg/ml, concentration(S-Decyl-Leu-Ala-Arg-Tyr-Lys-Cys) 0 to 0.000106 M, Vmax 4.233e-10 mol s^-1 g^-1, concentration(S-Adenosyl-L-methionine) 1e-05 M, Km(S-Decyl-Leu-Ala-Arg-Tyr-Lys-Cys) 0.00048 M
Also curated for: Rattus norvegicus EC 2.1.1.100 protein-S-isoprenylcysteine O-methyltransferase (PMID 2398053).

Reaction: S-Adenosyl-L-methionine + S-Decyl-Leu-Ala-Arg-Tyr-Lys-Cys <-> S-Adenosyl-L-homocysteine + S-Decyl-Leu-Ala-Arg-Tyr-Lys-Cys methyl ester (SABIO-RK)
MetaNetX Reaction: MNXR131135